Organism: Homo sapiens

Receptors in cell-cell communication lists:
1. F2RL1 (Proteinase-activated receptor 2): listed by Cellinker (via LIANA), ConnectomeDB2025, LIANA consensus, NicheNet v2; PMID 9020112

Ligand: TPSB2
Protein name: Tryptase beta-2